Pathway: myo-inositol biosynthesis
Organism: Oryza sativa subsp. japonica (Rice)

Class: Polyol metabolism

Sub-pathway: myo-inositol from D-glucose 6-phosphate
Step 1 of 2: Inositol-3-phosphate synthase 1, gene RINO1 (Os03g0192700), UniProt O64437, EC 5.5.1.4
  D-glucose 6-phosphate = 1D-myo-inositol 3-phosphate [RHEA:10716]
  Cofactors: NAD(+)
  Location: Cytoplasm, cytosol. Nucleus
  Evidence for the pathway: curator inference
Step 1 of 2: Inositol-3-phosphate synthase 1, gene RINO2 (Os10g0369900), UniProt Q8S5N2, EC 5.5.1.4
  D-glucose 6-phosphate = 1D-myo-inositol 3-phosphate [RHEA:10716]
  Cofactors: NAD(+)
  Location: Cytoplasm
  Function: Key enzyme in myo-inositol biosynthesis pathway that catalyzes the conversion of glucose 6-phosphate to 1-myo-inositol 1-phosphate in a NAD-dependent manner (By similarity). Is a key enzyme in the phytic acid biosynthesis pathway in seeds (By similarity).
  Evidence for the pathway: curator inference
